Interactions between the TME and the HER3 of tumor cells
HER3 beyond the canonical paradigm: a versatile signaling hub in oncogenesis and therapeutic resistance. Ying Li, et al. J Transl Med. 2026;24(NA). PMC13097974, F5

The interactions between the TME and the HER3 of tumor cells. CAFs secrete NRG1 ligands that act on HER3 receptors of tumor cells. Through heterodimerization, signaling pathways such as PI3K/AKT and MAPK/ERK are activated, which promotes cell survival and proliferation. This process can be blocked by both NRG1 antibodies and HER3 antibodies. In the liver microenvironment, LRG1 secreted by liver endothelium binds to HER3, which activates a protein synthesis pathway via the PI3K-PDK1-RSK-eIF4B axis to promote cell survival and proliferation. Preliminary pilot in silico analysis indicated that LRG1 may induce HER3 homodimerization by binding to HER3 domain I, which awaits validation. Only LRG1 antibodies can effectively block this alternative signaling mechanism

Possible Homo sapiens genes, matched automatically to the figure's text: NRG1, LRG1, PDK1, EIF4B
